6-O-carboxypropyl-alpha-tocotrienol
Homo sapiens, Comparative Toxicogenomics Database, MeSH C501588

Interactions in context:
- 6-O-carboxypropyl-alpha-tocotrienol inhibits the reaction [cobaltous chloride results in increased expression of EPAS1 protein] (PMID 24790010)
- 6-O-carboxypropyl-alpha-tocotrienol inhibits the reaction [cobaltous chloride results in increased expression of VEGFA mRNA] (PMID 24790010)
- 6-O-carboxypropyl-alpha-tocotrienol inhibits the reaction [cobaltous chloride results in increased secretion of VEGFA protein] (PMID 24790010)
- 6-O-carboxypropyl-alpha-tocotrienol inhibits the reaction [cobaltous chloride results in increased phosphorylation of YES1 protein] (PMID 24790010)

Effects on cell and tissue processes:
- 6-O-carboxypropyl-alpha-tocotrienol results in decreased cell population proliferation, in Epithelium, Cell Line, Tumor (PMID 24790010)
